Relations of Homo sapiens ST8SIA2 in Comparative Toxicogenomics Database, through Pathway Commons
This database curates links between chemicals and genes. Its gene-to-gene pairs are inferred by rule, often only because both genes are linked to the same chemical, so the cited papers may not show a direct effect.

ST8SIA2 has its expression controlled by NOG [PMID 27188386].
ST8SIA2 has its state changed by ABCB1 [PMID 25728017, 28903495]; ALAD [PMID 16341691, 19515364, 20510440, 28903495, 30025905, 30081045]; ALDH2 [PMID 28212632, 28903495]; BACH1 [PMID 28903495, 36096218]; GCLM [PMID 25728017, 28903495]; GSTT1 [PMID 25728017, 28903495]; HECTD4 [PMID 28212632, 28903495]; MT2A [PMID 22005883, 28903495]; MYL2 [PMID 28212632, 28903495]; SLC11A2 [PMID 25483413, 28903495]; SLC4A7 [PMID 17687451, 28903495]; STIM1 [PMID 24953315, 28903495]; TRPC1 [PMID 24953315, 28903495]; VDR [PMID 19515364, 20692022, 23433214, 28903495].
ST8SIA2 is affected by 2-methylcholine [PMID 21179406]; 5-azacytidine [PMID 20823114]; CGP 52608 [PMID 28238834]; acrylamide [PMID 32763439]; afimoxifene [PMID 21233418]; arsenite(3-) [PMID 23974009]; benzo[a]pyrene [PMID 27901495, 30157460]; benzo[e]pyrene [PMID 30157460]; bisphenol A [PMID 31601247]; dorsomorphin [PMID 27188386]; doxorubicin [PMID 29803840]; entinostat [PMID 26272509, 27188386]; estrogen [PMID 21233418]; hydralazine [PMID 17183730]; lead(0) [PMID 28903495]; methapyrilene [PMID 30157460]; methotrexate [PMID 24449571]; methylmercury chloride [PMID 28001369]; panobinostat [PMID 26733615]; phenylmercury acetate [PMID 26272509, 27188386]; sodium arsenite [PMID 28589171]; sunitinib [PMID 31533062]; trichostatin A [PMID 24935251]; tunicamycin [PMID 22378314]; valproic acid [PMID 17183730, 23179753, 24383497, 26272509, 27188386, 28001369 and 1 more].
ST8SIA2 is in a complex with RORA.